Text mining of the figure suggests these Homo sapiens genes: FRS2, GRB2, GAB1, NF1, PDK1, PTEN, TSC1, TSC2, RHEB

Caption: Activation of MAPK and PI3K/MTOR signaling pathways by oncogenic FGFR2 fusion protein. Upon inhibition of FGFR2 signaling by Lenvatinib and Infigratinib in this case of iCCA an activating PIK3CA (p110α) mutation (marked with an asterisk) was detected, which leads to an aberrant activation of downstream signaling pathway (red arrows). p110α can be targeted by Alpelisib. Alternatively, Gedatolisib, a pan-PI3K and dual mTOR inhibitor, or Sapanisertib, a dual mTOR inhibitor, could be used for targeted therapy. Created with BioRender.com
Paper: Case Report: FGFR2 inhibitor resistance via PIK3CA and CDKN2A/B in an intrahepatic cholangiocarcinoma patient with FGFR2-SH3GLB1 fusion. Nadja Ballin, et al. Front Oncol. 2025;15(NA). PMC12009697, F2
Pathway figure: Activation of MAPK and PI3K/MTOR signaling pathways by oncogenic FGFR2 fusion protein
